Wnt on and Wnt off state of Wnt/B‐catenin signaling pathway and therapeutic strategies based on them
Hepatocellular carcinoma: signaling pathways, targeted therapy, and immunotherapy. Xiaoting Luo, et al. MedComm (2020). 2024 Feb;5(2). PMC10838672, F4

Wnt on and Wnt off state of Wnt/β‐catenin signaling pathway and therapeutic strategies based on them. The Wnt/β‐catenin pathway is normally inactivated in the mature healthy liver, being the Wnt off state. However, Wnt/β‐catenin signaling is frequently overactivated in HCC and in the Wnt on state. Molecular inhibitors and antibodies currently in clinical trials mainly target FZD, LRP5/6, β‐catenin, and TCF. APC, adenomatous polyposis coli; Axin, scaffold protein axin; CK1, casein kinase 1; FZD, Frizzled; LRP5/6: lipoprotein reception‐associated protein; LEF, lymphoid enhancer‐binding protein family; TCF, T‐cell factor

Possible Homo sapiens genes, matched automatically to the figure's text: LRP5, LRP6, CTNNB1, GSK3B, APC
